A lipid-related gene of Mus musculus (LIPID MAPS Proteome Database).

EC Number: 1.1.1.n12
Catalytic Activity: (24R,25R)-3-alpha,7-alpha,12-alpha,24- tetrahydroxy-5-beta-cholestanoyl-CoA = (24E)-3-alpha,7-alpha,12- alpha-trihydroxy-5-beta-cholest-24-enoyl-CoA + H(2)O.
Catalytic Activity: (3R)-3-hydroxyacyl-CoA = (2E)-2-enoyl-CoA + H(2)O.
Catalytic Activity: (R)-3-hydroxyacyl-CoA + NAD(+) = 3-oxoacyl-CoA + NADH.
Function: Bifunctional enzyme acting on the peroxisomal beta- oxidation pathway for fatty acids. Catalyzes the formation of 3- ketoacyl-CoA intermediates from both straight-chain and 2-methyl- branched-chain fatty acids (By similarity). {ECO:0000250}.
Pathway: Lipid metabolism; fatty acid beta-oxidation.
Similarity: Belongs to the short-chain dehydrogenases/reductases (SDR) family. {ECO:0000305}.
Similarity: Contains 1 MaoC-like domain. {ECO:0000305}.
Similarity: Contains 1 SCP2 domain. {ECO:0000305}.
Subcellular Location: Peroxisome {ECO:0000250}.
Subunit: Homodimer. {ECO:0000250}.
Tissue Specificity: Present in many tissues with highest concentrations in liver and kidney.
KEGG pathways: Peroxisome; Primary bile acid biosynthesis
Reactome pathways: alpha-linolenic acid (ALA) metabolism; Synthesis of bile acids and bile salts via 7alpha-hydroxycholesterol
GO function: 17-beta-hydroxysteroid dehydrogenase (NAD+) activity (IEA); 3alpha,7alpha,12alpha-trihydroxy-5beta-cholest-24-enoyl-CoA hydratase activity (IEA); 3-hydroxyacyl-CoA dehydrogenase activity (IEA); isomerase activity (IEA); long-chain-enoyl-CoA hydratase activity (IEA)
GO process: androgen metabolic process (IEA); estrogen metabolic process (IEA); fatty acid beta-oxidation (IMP); medium-chain fatty-acyl-CoA metabolic process (IEA); osteoblast differentiation (IEA); Sertoli cell development (IMP); very long-chain fatty acid metabolic process (IMP); very long-chain fatty-acyl-CoA metabolic process (IEA)
GO component: mitochondrion (IDA); peroxisomal membrane (IEA); peroxisome (IDA)
Domains: Glucose/ribitol dehydrogenase; HotDog domain; MaoC-like domain; NAD(P)-binding domain; SCP2 sterol-binding domain; Short-chain dehydrogenase/reductase SDR; Short-chain dehydrogenase/reductase, conserved site

Name of this entry: Hsd17b4, hydroxysteroid (17-beta) dehydrogenase 4 (Mus musculus).